TRADD (TNFRSF1A-associated via death domain)
Signalling relations curated in SPIKE. Organism: Homo sapiens.

- Member of: DISC (complex); TNF-alpha induced complex II (complex); TNFR1 (complex); TNF-alpha induced complex I (complex)
- Upstream: KRT18 inhibits (-) TRADD by physical interaction [Inada 2001, PMID 11684708]
- Upstream: TNFRSF10A activates (+) TRADD by physical interaction [Schneider 1997, PMID 9430228] [Chaudhary 1997, PMID 9430227]
- Upstream: TNFRSF10B activates (+) TRADD by physical interaction [Schneider 1997, PMID 9430228] [Chaudhary 1997, PMID 9430227]
- Upstream: TNFRSF1A activates (+) TRADD by physical interaction [Hsu 1995, PMID 7758105] [Hsu 1996, PMID 8565075]
- Upstream: TNFAIP3 inhibits (-) the regulation of TRADD by TNFRSF1A by physical interaction, acting on TRADD [Hur GM 2003, PMID 12654725]
- Upstream: TNFAIP3 inhibits (-) the regulation of RIPK1 by TNFRSF1A by physical interaction, acting on TRADD [Hur GM 2003, PMID 12654725]
- Downstream: TRADD activates (+) RIPK1 by physical interaction [Hsu 1996, PMID 8612133]
- Downstream: TRADD activates (+) FADD by physical interaction [Hsu 1996, PMID 8565075]
- Downstream: TRADD activates (+) TRAF2 by physical interaction [Takeuchi 1996, PMID 8702708] [Park 2000, PMID 10892748] [Hsu 1996, PMID 8565075]
- Interacts with: CASP8 (Y2H) [PMID 17145710]; HSP90AB1 (IP) [PMID 14743216]; AIFM1 (Y2H) [PMID 14743216, 17145710]; HSPA8 (Y2H) [PMID 14743216, 17145710]; NAP1L1 (Y2H) [PMID 14743216, 17145710]; IPO8 (Y2H) [PMID 14743216, 17145710]; PDLIM7 (IP) [PMID 19379743]; RCN2 (Y2H) [PMID 14743216, 17145710]; CLTC (Y2H) [PMID 14743216, 17145710]; TNF (Y2H) [PMID 17145710]; LGALS3BP (Y2H) [PMID 14743216, 17145710]; ACTB (Y2H) [PMID 17145710]; HSP90AA1 (Y2H) [PMID 14743216, 17145710]; TRAF2 (IP) [PMID 8565075, 12517920, 16713569]; TRAF3 (Y2H) [PMID 8565075]; TRAF1 (IP) [PMID 8565075, 16713569]; TUBA3C (Y2H) [PMID 14743216, 17145710]; DNAJA1 (Y2H) [PMID 14743216, 17145710]; SLC25A6 (Y2H) [PMID 14743216, 17145710]; PRKDC (Y2H) [PMID 14743216, 17145710]; STAT1 [PMID 10848577]; EEF1A2 (Y2H) [PMID 14743216, 17145710]; SLC25A3 (Y2H) [PMID 14743216, 17145710]; TUBB (IP) [PMID 14743216]; CCAR2 (Y2H) [PMID 14743216, 17145710]
- Interacts with: ATP2A2 (Y2H) [PMID 14743216, 17145710]; RPS16 (Y2H) [PMID 14743216, 17145710]; SLC25A5 (Y2H) [PMID 14743216, 17145710]; ATAD3A (IP) [PMID 14743216]; CAD (Y2H) [PMID 14743216, 17145710]; C1QBP (Y2H) [PMID 14743216, 17145710]; TUBB4A (IP) [PMID 14743216]; ATP1A1 (Y2H) [PMID 14743216, 17145710]; HSPA1A (Y2H) [PMID 14743216, 17145710]; RPS27 (Y2H) [PMID 14743216, 17145710]; HSPA1L (Y2H) [PMID 14743216, 17145710]; ACTG1 (IP) [PMID 14743216]; VIM (Y2H) [PMID 14743216, 17145710]; UBC (IP) [PMID 14743216]; IPO7 (Y2H) [PMID 14743216, 17145710]; RIPK1 [PMID 8612133]; KPNB1 (Y2H) [PMID 14743216, 17145710]; TNFRSF1A (Y2H) [PMID 7758105, 8565075, 17145710]; TRADD (IP) [PMID 14743216]; TRADD (IP) [PMID 14743216]; RPS3 (Y2H) [PMID 14743216, 17145710]; CALM3 (IP) [PMID 14743216]